Regulation of cilium assembly enabled by dennd2b Drer
GO-CAM causal activity model. Organism: Danio rerio.
Gene products: dennd2b

Activities:
1. activity of dennd2b [mutant phenotype: PMID 40717498]
   is causally upstream of or within regulation of cilium assembly [mutant phenotype: PMID 40717498]